MNXR178008: Sulfur dioxygenase

Reaction: S-sulfanylglutathione = elemental sulfur + glutathione
Not balanced or not checked.
Compounds:
- S-sulfanylglutathione (MNXM2032; chebi:58905), C10H16N3O6S2, charge -1, SMILES [NH3+][C@@H](CCC(=O)N[C@@H](CSS)C(=O)NCC(=O)[O-])C(=O)[O-]
- elemental sulfur (MNXM2820; chebi:33403)
- glutathione (MNXM490899; chebi:57925), C10H16N3O6S, charge -1, SMILES [NH3+][C@@H](CCC(=O)N[C@@H](CS)C(=O)NCC(=O)[O-])C(=O)[O-]

The same reaction in each source database:
- ModelSEED rxn27268 (Sulfur dioxygenase; SULFUR-DIOXYGENASE-RXN.c): GSH + Elemental-Sulfur = S-Sulfanylglutathione
